trans-caffeate degradation (aerobic)

4 reactions in ModelSEED biochemistry, ordered through shared intermediates.

1. Caffeate:CoA ligase (AMP-forming) (rxn01427): ATP + CoA + Caffeate <=> PPi + AMP + Caffeoyl-CoA. EC 6.2.1.12; dG'0 -1.6 +/- 0.4 kcal/mol (eQuilibrator)
2. unnamed reaction (rxn41227): 3-(3,4-dihydroxyphenyl)-3-hydroxypropanoate <=> H2O + Caffeoyl-CoA. EC 4.2.1.101; dG'0 1.9 +/- 0.5 kcal/mol (eQuilibrator)
3. unnamed reaction (rxn42781): 3-(3,4-dihydroxyphenyl)-3-hydroxypropanoate <=> Acetyl-CoA + Protocatechualdehyde. dG'0 0.4 +/- 0.3 kcal/mol (eQuilibrator)
4. unnamed reaction (rxn43715): H2O + Protocatechualdehyde + NAD-P-OR-NOP <=> 2 H+ + Protocatechuate + NADH-P-OR-NOP. EC 1.2.1.67

Classes: Phenylpropanoid Derivative Degradation; Phenolic Compound Degradation; Secondary Metabolite Degradation; Aromatic Compound Degradation; Degradation/Utilization/Assimilation